Automatic matches of the figure's words to Homo sapiens gene names (unchecked): TRAF6, LTB, TRADD

Caption: The unique interaction of the 16 C-terminal amino acids of LMP1 (LTB) with TRADD prevents apoptosis induction through TRADD, which is an intrinsic and transferable function of LTB. Additional LMP1 sequences are not required for masking TRADD's apoptotic activity. TRADD mediates the recruitment of IKKβ to the LMP1 signaling complex through a yet unidentified factor. Activation of IKKβ requires a parallel pathway that is dependent on TRAF6. TRAF6 activation of IKKβ most likely involves TAK1 and TAB1 (not depicted). The JNK pathway is TRADD-independent and works through TRAF6 and, probably, BS69. To keep this model concise, only key molecules of CTAR2 signaling are shown. Refer to the text for more details.
Paper: The Viral Oncoprotein LMP1 Exploits TRADD for Signaling by Masking Its Apoptotic Activity. Frank Schneider, et al. PLoS Biol. 2008 Jan;6(1):e8. PMC2174972, F7
Pathway figure: The Viral Oncoprotein LMP1 Exploits TRADD for Signaling by Masking Its Apoptotic Activity
